Pathway figure: Ischemic stroke induces systemic immunosuppression mediated by several factors
Paper: Immunomodulation after ischemic stroke: potential mechanisms and implications for therapy. Cynthia Santos Samary, et al. Crit Care. 2016;20:391. PMC5141640, F3
Automatic matches of the figure's words to Homo sapiens gene names (unchecked): GC, TLR2, AR, DRD2

Caption: Ischemic stroke induces systemic immunosuppression mediated by several factors. These are: (1) overactivation of the sympathetic nervous system (SNS) results in secretion of catecholamines, which act on β-adrenergic receptors (ARβ2), dopaminergic receptors (dopamine receptor D2, DRD2), acetylcholine, and hepatic invariant natural killer T-cell (iNKT) stimulation; (2) activation of the hypothalamic-pituitary-adrenal (HPA) axis results in excessive glucocorticoid (GC) secretion, which acts on T cells to reduce interferon (IFN)-γ production, inducing apoptotic cell death and promoting interleukin (IL)-10 secretion through regulatory T cells (T reg); (3) parasympathetic nervous system (PNS) stimulation activates the cholinergic anti-inflammatory pathway, driven by the efferent vagus nerve at nAChRα7 receptors expressed in alveolar macrophages (Mθ) and lung epithelial cells, reducing tumor necrosis factor (TNF)-α and interleukin (IL)-1β; and (4) damage-associated molecular patterns (DAMPs) are released by cells undergoing non-apoptotic death or by immune system cells, characterized by reduced major histocompatibility complex (MHC)-II expression, decreased cytokine production upon stimulation, and T cell dysfunction. This contributes to the overall immunosuppressive state after stroke, which is the main explanation for post-stroke susceptibility to infection. Blue arrows represent the systemic effects of stroke. Green lines represent possible therapeutic targets to prevent systemic immunosuppression and stroke-associated pneumonia. AD adrenalin, NR noradrenaline, RAGE receptor for advanced glycation end-products, TLR toll-like receptor
